Pathway: L-tryptophan degradation via pyruvate pathway
Organism: Rhodobacter capsulatus (Rhodopseudomonas capsulata)

Class: Amino-acid degradation

Sub-pathway: indole and pyruvate from L-tryptophan
Step 1 of 1: Tryptophanase, gene tnaA, UniProt O30971, EC 4.1.99.1
  L-tryptophan + H2O = indole + pyruvate + NH4(+) [RHEA:19553]
  Cofactors: pyridoxal 5'-phosphate
